Reaction: glycine (MNXM29) + 4-(2-amino-3-hydroxyphenyl)-2,4-dioxobutanoate (MNXM4997) = glyoxylate (MNXM69) + 3-hydroxy-L-kynurenine (MNXM728564)
Mass and charge balanced.
Compounds:
- glycine (MNXM29; chebi:57305), C2H5NO2, charge 0, SMILES [NH3+]CC(=O)[O-]
- 4-(2-amino-3-hydroxyphenyl)-2,4-dioxobutanoate (MNXM4997; chebi:157756), C10H8NO5, charge -1, SMILES NC1=C(C(=O)CC(=O)C(=O)[O-])C=CC=C1O
- glyoxylate (MNXM69; chebi:36655), C2HO3, charge -1, SMILES O=CC(=O)[O-]
- 3-hydroxy-L-kynurenine (MNXM728564; chebi:58125), C10H12N2O4, charge 0, SMILES NC1=C(O)C=CC=C1C(=O)C[C@H]([NH3+])C(=O)[O-]

The same reaction in each source database:
- KEGG: 3-Hydroxy-L-kynurenine + Glyoxylate <=> 4-(2-Amino-3-hydroxyphenyl)-2,4-dioxobutanoate + Glycine
- MetaCyc: 3-hydroxy-L-kynurenine + glyoxylate <=> 4-(2-amino-3-hydroxyphenyl)-2,4-dioxobutanoate + glycine
- Rhea: 3-hydroxy-L-kynurenine + glyoxylate = 4-(2-amino-3-hydroxyphenyl)-2,4-dioxobutanoate + glycine
- SABIO-RK: Glyoxylate + 3-Hydroxy-L-kynurenine = Glycine + 4-(2-Amino-3-hydroxyphenyl)-2,4-dioxobutanoate

Names: kynurenine--glyoxylate transaminase; kynurenine--oxoglutarate transaminase
EC numbers: 2.6.1.63 (kynurenine--glyoxylate transaminase); 2.6.1.7 (kynurenine--oxoglutarate transaminase)
Source identifiers: KEGG R12694, MetaCyc RXN-22000, Rhea 65904, SABIO-RK 13951
MetaNetX MNXR132489
